Reaction: 5-phospho-alpha-D-ribose 1-diphosphate + chorismate + L-glutamine = diphosphate + N-(5-phospho-beta-D-ribosyl)anthranilate + H(+) + pyruvate + L-glutamate
Mass and charge balanced.

The same reaction in each source database:
- ModelSEED: PRPP + Chorismate + Glutamine = PPi + Pyruvate + L-Glutamate + 2 H+ + N-5-phosphoribosyl-anthranilate

Names: Lumped Phosphoribosylanthranilate Synthesis; JM_Cre_375; anthranilate phosphoribosyltransferase; anthranilate synthase
EC numbers: 2.4.2.18 (anthranilate phosphoribosyltransferase); 4.1.3.27 (anthranilate synthase)
Source identifiers: ModelSEED rxn33991
MetaNetX MNXR180483
